 solute carrier family 44

Organism: Homo sapiens

Subunits
solute carrier family 44 A1 (SLC44A1, UniProt Q8WWI5). Choline transporter. May be involved in membrane synthesis and myelin production.
Choline transporter-like protein 2 (SLC44A2, UniProt Q8IWA5). Isoform 1, but not isoform 3, exhibits some choline transporter activity.

Transport
Choline: cell => Mitochondrion; transporter in Mitochondrial Inner Membrane